2-((((2-chloroethyl)nitrosoamino)carbonyl)amino)propanamide
Homo sapiens, Comparative Toxicogenomics Database, MeSH C044565

2-((((2-chloroethyl)nitrosoamino)carbonyl)amino)propanamide results in increased cleavage of protein:
- CASP3, CASP7, PARP1 (PMID 16142332)

2-((((2-chloroethyl)nitrosoamino)carbonyl)amino)propanamide results in increased expression of protein:
- CDKN1A, TP53 (PMID 15529313)
- CDK1 (PMID 15754328)

2-((((2-chloroethyl)nitrosoamino)carbonyl)amino)propanamide results in decreased expression of protein:
- CCND1, WEE1 (PMID 16142332)

2-((((2-chloroethyl)nitrosoamino)carbonyl)amino)propanamide results in increased expression of protein modified form:
- CDK1, TP53 (PMID 16857806)

2-((((2-chloroethyl)nitrosoamino)carbonyl)amino)propanamide results in increased phosphorylation of protein:
- CDK1, TP53 (PMID 15529313)

2-((((2-chloroethyl)nitrosoamino)carbonyl)amino)propanamide results in decreased activity of protein:
- CDK1 (PMID 15529313)

2-((((2-chloroethyl)nitrosoamino)carbonyl)amino)propanamide results in decreased expression of protein modified form:
- CDK1 (PMID 16142332)

2-((((2-chloroethyl)nitrosoamino)carbonyl)amino)propanamide results in decreased expression of:
- CDKN1A (PMID 16142332)

2-((((2-chloroethyl)nitrosoamino)carbonyl)amino)propanamide results in increased expression of:
- TP53 (PMID 16142332)

Interactions in context:
- MGMT protein mutant form results in decreased susceptibility to [2-((((2-chloroethyl)nitrosoamino)carbonyl)amino)propanamide co-treated with O(6)-benzylguanine] (PMID 12850483)
- TP53 protein results in increased susceptibility to 2-((((2-chloroethyl)nitrosoamino)carbonyl)amino)propanamide analog (PMID 16142332)
